MNXR122685: reaction in the MetaNetX namespace

Reaction: heliocide B3 (MNXM18315) + a reduced two electron carrier (MNXM36) = beta-myrcene (MNXM2022) + hemigossypolone-6-methyl ether (MNXM6286) + Acceptor (MNXM8975)
Not balanced or not checked.

The same reaction in each source database:
- MetaCyc RXN-9183: hemigossypolone-6-methyl ether + beta-myrcene + an oxidized electron carrier => heliocide B3 + a reduced two electron carrier
- ModelSEED rxn46647: Myrcene + Acceptor + hemigossypolone-6-methyl ether = HB3 + Donor-H2
